Regulon: SPy1285 regulon
Species: Streptococcus pneumoniae TIGR4
Database: RegPrecise 3
Biological process: Transport
Regulator family: GntR/Others
Regulator locus tag: SP_1714
Regulog: SPy1285 - Streptococcaceae
Regulator type: Transcription factor
Regulation mode: repressor
Size: 7 genes in 3 operons
Method: comparative genomics reconstruction; positions are relative to the first gene's start codon

Regulated operons:
Operon SPy0836-SPy0837-SPy0838
  Site: GTGTATTATATATCTAGTACAA at -129 (score 6.5)
  SPy0836 (SP_0785): Predicted ABC transporter, periplasmic protein
  SPy0837 (SP_0786): Predicted ABC transporter, ATP-binding protein
  SPy0838 (SP_0787): Predicted ABC transporter, permease protein
Operon SAG0280-SAG0281
  Site: TTGTATCAAAGTGCTAGTATAG at -57 (score 4.3)
  SAG0280 (SP_1381): ABC-type multidrug transport system, ATPase component
  SAG0281 (SP_1380): ABC transporter permease protein
Operon SPy1285-SPy1287
  Site: TTGTATTATTTAATTAAGACAA at -46 (score 6.7)
  SPy1285 (SP_1714): Predicted transcriptional regulator, GntR family
  SPy1287 (SP_1715): Predicted ABC transporter, ATP-binding protein 2
